Regulated operon: sspA
Organism: Bacillus subtilis 168
Source: DBTBS 4.1

Genes
Genes Synonyms Direction Genome position Function COG ID
sspA
- 3025445..3025654

sspA-BAC  

Operon evidence: Northern blotting (295 bp transcript)
Reference: Connors MJ, et al. (1986)

Promoters

Binding factor Regulation Location Absolute position Binding seq.(cis-element) Experimental evidence
SigG Promoter -39:+12 3025660..3025710 TTCTGAATGAAGCCATGTGTTTTGACACATTCTATACTCACAAGGAGGTGA Nicholson WL, et al. (1989): PE RO, nuclease protection
SpoVT Positive ND ND ND Bagyan I, et al. (1996): DB

Terminator

Terminator sequence Absolute position Position from stop codon Free energy [kcal/mol] Downstream of
CTTAGGAGTGGGGGTATCCCCACTCTTTTTCATTTTTTAC
     >>>>>>>>    <<<<<<<<
3025400..3025419
26..45
-16.2
sspA
